AT3G61580, Fatty acid/sphingolipid desaturase (Arabidopsis thaliana)
============================================================

Lipid-related gene in the LIPID MAPS Proteome Database (LMP010117). Gene ID 825331. UniProt Q9ZRP7.

Alternate names: Fatty acid/sphingolipid desaturase
EC Number: 1.14.19.4
Catalytic Activity: Phytosphinganine + reduced acceptor + O(2) = Delta(8)-phytosphingenine + acceptor + 2 H(2)O. {ECO:0000269 PubMed:22023480, ECO:0000269 PubMed:9786850}.
Cofactor: Name=Fe cation; Xref=ChEBI:CHEBI:24875; Evidence={ECO:0000250};
Disruption Phenotype: No visible phenotype under normal growth conditions, but mutant plants have strongly reduced levels of unsaturated LCB sphingolipids in all organs and show enhanced sensitivity to prolonged low-temperature exposure. {ECO:0000269 PubMed:22023480}.
Function: Plays a major role as delta(8)-fatty-acid desaturase which introduces a double bond at the 8-position in 20-carbon fatty acids that have an existing delta-11 unsaturation. Involved in the biosynthesis of sphingolipids by catalyzing the formation of unsaturated sphongoid long-chain bases (LCB). This structural modification contributes to the quantitative partitioning of ceramides between the two major sphingolipid classes, glucosylceramides and glycosylinositolphosphoryl ceramides. Sphingolipids are important membrane components involved in environmental stress responses, such as resistance to chilling, and act as cell signaling molecules. {ECO:0000269 PubMed:22023480, ECO:0000269 PubMed:9786850}.
Similarity: Belongs to the fatty acid desaturase family. {ECO:0000305}.
Similarity: Contains 1 cytochrome b5 heme-binding domain. {ECO:0000255 PROSITE-ProRule:PRU00279}.
Subcellular Location: Endoplasmic reticulum membrane {ECO:0000305 PubMed:22023480}; Multi-pass membrane protein {ECO:0000305}.
Tissue Specificity: Highly expressed in flowers. Expressed in roots, leaves, stems and siliques. {ECO:0000269 PubMed:22023480}.
Reactome pathways: alpha-linolenic acid (ALA) metabolism; alpha-linolenic (omega3) and linoleic (omega6) acid metabolism; Linoleic acid (LA) metabolism; PPARA activates gene expression
GO function: heme binding (IEA); iron ion binding (IEA); oxidoreductase activity, acting on paired donors, with oxidation of a pair of donors resulting in the reduction of molecular oxygen to two molecules of water (IEA); sphingolipid delta-8 desaturase activity (IDA)
GO process: cellular response to cold (IMP); fatty acid biosynthetic process (IEA); lipid metabolic process (IDA); sphingolipid biosynthetic process (IMP)
GO component: endoplasmic reticulum (IDA); integral component of membrane (IEA)
Domains: Cytochrome b5-like heme/steroid binding domain; Fatty acid desaturase, type 1; Fatty acid/sphingolipid desaturase